Reaction: H2O + Phosphatidylcholine <-> Linoleate + 1-Acyl-sn-glycero-3-phosphocholine (SABIO-RK)